Ethanolamine degradation in Rhodopseudomonas palustris (strain TIE-1)

Class: Amine and polyamine degradation

Member: Ethanolamine ammonia-lyase small subunit, gene eutC (Rpal_4268), UniProt B3QHD0, EC 4.3.1.7
  ethanolamine = acetaldehyde + NH4(+) [RHEA:15313]
  Cofactors: adenosylcob(III)alamin
  Location: Bacterial microcompartment
  Function: Catalyzes the deamination of various vicinal amino-alcohols to oxo compounds. Allows this organism to utilize ethanolamine as the sole source of nitrogen and carbon in the presence of external vitamin B12.
  Evidence for the pathway: by sequence model
